Lipids (cpd27414) in ModelSEED biochemistry

formula R, charge 0; SMILES *

Synonyms: a lipid

MetaCyc Lipids

Formed in:
- 2 GSH + H+ + A-LIPID-HYDROPEROXIDE <=> 2 H2O + Oxidized glutathione + Lipids (rxn17047, EC 1.11.1.12)
Consumed in:
- H+ + cis-octadec-9-enoyl-coa + Lipids <=> CoA + Oleoyl-groups (rxn25761)